Candidate Homo sapiens genes, from OCR of the figure and alias matching: AKT3, MAPKAP1, SART3, AKT1, AKT2, HCST, SYK, TREM2, RPTOR, MTOR, TYROBP, MLST8, RICTOR

Caption: Triggering receptor expressed on myeloid cells 2 (TREM2) maintains microglial metabolism through the mammalian target of rapamycin (mTOR) pathway in Alzheimer’s disease (AD). TREM2 pairs with DAP12 through charge interactions in the transmembrane domain. Upon TREM2 ligand binding, DAP12 gets phosphorylated and recruits spleen tyrosine kinase (SYK), which initiates a cascade of signaling events, including phosphoinositide 3-kinase (PI3K) activation, which is composed of p85 and p110. The recruitment of p85 requires DAP10. One of the PI3K downstream targets AKT then activates mammalian target of rapamycin complex 1 (mTORC1) and mTORC2, which inhibits autophagy. These signaling events maintain microglia at high energy states so that in AD models, microglia are able to cluster around amyloid plaques.
Paper: TREM2-Dependent Effects on Microglia in Alzheimer’s Disease. Yingyue Zhou, et al. Front Aging Neurosci. 2018;10:202. PMC6046445, Figure 1
Pathway figure: Triggering receptor expressed on myeloid cells 2 (TREM2) maintains microglial metabolism through the mammalian target of rapamycin (mTOR) pathway in Alzheimer’s disease (AD)
